sorgoleone biosynthesis

Organisms with evidence: Sorghum bicolor
Source: MetaCyc

Steps:
1. palmitoyl-CoA + 2 ferrocytochrome b5 + oxygen + 2 H+ => palmitoleoyl-CoA + 2 ferricytochrome b5 + 2 H2O (EC 1.14.19.1; RXN-10664)
   enzyme: palmitoyl-CoA 9-desaturase [Sorghum bicolor], encoded by DES1 (A3F5L2)
   enzyme: palmitoyl-CoA 9-desaturase [Saccharomyces cerevisiae], encoded by OLE1 (YGL055W); located in endoplasmic reticulum membrane
   enzyme: palmitoleoyl-CoA 9-desaturase [Rattus norvegicus], encoded by Scd1 (P07308); located in endoplasmic reticulum membrane
2. palmitoleoyl-CoA + oxygen + 2 ferrocytochrome b5 + 2 H+ => (9Z,12Z)-hexadeca-9,12-dienoyl-CoA + 2 H2O + 2 ferricytochrome b5 (EC 1.14.19.6; RXN-9616)
   enzyme: palmitoleoyl-CoA 12-desaturase [Sorghum bicolor], encoded by DES2 (Sb04g029900)
3. (9Z,12Z)-hexadeca-9,12-dienoyl-CoA + oxygen + 2 ferrocytochrome b5 + 2 H+ => (9Z,12Z,15Z)-hexadeca-9,12,15-trienoyl-CoA + 2 H2O + 2 ferricytochrome b5 (EC 1.14.19.13; RXN-9617)
   enzyme: 9,12-cis-hexadecadienoyl-CoA 15-desaturase [Sorghum bicolor], encoded by DES3 (Sb05g000390)
4. 3 H+ + (9Z,12Z,15Z)-hexadeca-9,12,15-trienoyl-CoA + 3 malonyl-CoA => 5-pentadecatrienyl resorcinol + 4 coenzyme A + 4 CO2 (EC 2.3.1.-; RXN-9618)
   enzyme: 5-pentadecatrienylresorcinol synthase [Sorghum bicolor], encoded by ARS1 (C5Y4Z2), ARS2 (C5YZM6)
5. S-adenosyl-L-methionine + 5-pentadecatrienyl resorcinol => H+ + 5-pentadecatrienyl resorcinol-3-methyl ether + S-adenosyl-L-homocysteine (EC 2.1.1.-; RXN-9619)
   enzyme: 5-n-alk(en)ylresorcinol O-methyltransferase, gene not recorded (protein Zm00001d010736_T001.1)
   enzyme: 5-n-alk(en)ylresorcinol O-methyltransferase [Sorghum bicolor], encoded by sbOMT3
6. 5-pentadecatrienyl resorcinol-3-methyl ether + oxygen + a reduced unknown electron carrier => dihydrosorgoleone + H2O + an oxidized unknown electron carrier (EC 1; RXN-9620)
   enzyme: 5-pentadecatrienyl resorcinol-3-methyl ether 6-monooxygenase, gene not recorded
7. dihydrosorgoleone + oxygen => sorgoleone + H2O + H+ (RXN-9621; spontaneous)
8. dihydrosorgoleone + a methylated methyl donor => methoxydihydrosorgoleone + a demethylated methyl donor (EC 2.1.1.-; RXN-11378)
   no enzyme is linked to this step in the database
   follows step 6

Genes (8): DES1, OLE1, Scd1, DES2, DES3, ARS1, ARS2, sbOMT3

Identifier: PWY-5987
Pathway class: Quinone Secondary Metabolite Biosynthesis
Expected taxonomic range: Sorghum
Expected taxonomic range: Sorghum
References: PMID 17998204, 20348430, 12771136, 17178719

Summary:
Allelochemicals are chemicals produced by one plant species that inhibit the growth of another. The allelopathy of Sorghum bicolor (sorghum) was first observed from reduced growth of other crop species when grown in rotation with sorghum. One of the allelochemicals synthesized by Sorghum bicolor is sorgoleone, which is produced by root hairs.

Labeling studies suggested the involvement of a polyketide synthase in forming the quinone head of sorgoleone and attaching the fatty acid tail [PMID 12771136]. The enzyme catalyzing this condensation reaction, 5-pentadecatrienylresorcinol synthase, has been characterized [PMID 20348430]. The sorgoleone fatty acid tail has an unusual terminal double bond introduced by a dedicated desaturase [PMID 17178719]. The reduced form of sorgoleone, dihydrosogoleone, is rapidly oxidized to the highly phytotoxic sorgoleone upon exudation into the soil.
